Steroid biosynthesis in Pseudomonas putida KT2440
Subsystem of iJN746, a genome-scale metabolic model of Pseudomonas putida KT2440. It holds 10 reactions and 9 genes.

1. 1-deoxy-D-xylulose 5-phosphate synthase (DXPS), EC 2.2.1.7
   Glyceraldehyde 3-phosphate + H+ + Pyruvate → CO2 + 1-deoxy-D-xylulose 5-phosphate  (cytosol)
   Genes: dxs [PP_0527]

2. 1-deoxy-D-xylulose reductoisomerase (DXPRIi), EC 1.1.1.267
   1-deoxy-D-xylulose 5-phosphate + H+ + Nicotinamide adenine dinucleotide phosphate - reduced → 2-C-methyl-D-erythritol 4-phosphate + Nicotinamide adenine dinucleotide phosphate  (cytosol)
   Genes: dxr [PP_1597]

3. 2-C-methyl-D-erythritol 4-phosphate cytidylyltransferase (MEPCT), EC 2.7.7.60
   2-C-methyl-D-erythritol 4-phosphate + CTP + H+ → 4-(cytidine 5'-diphospho)-2-C-methyl-D-erythritol + Diphosphate  (cytosol)
   Genes: ispD [PP_1614]

4. 4-(cytidine 5'-diphospho)-2-C-methyl-D-erythritol kinase (CDPMEK), EC 2.7.1.148
   4-(cytidine 5'-diphospho)-2-C-methyl-D-erythritol + ATP → 2-phospho-4-(cytidine 5'-diphospho)-2-C-methyl-D-erythritol + ADP + H+  (cytosol)
   Genes: ipk [PP_0723]

5. 2-C-methyl-D-erythritol 2,4-cyclodiphosphate synthase (MECDPS), EC 4.6.1.12
   2-phospho-4-(cytidine 5'-diphospho)-2-C-methyl-D-erythritol → 2-C-methyl-D-erythritol 2,4-cyclodiphosphate + CMP  (cytosol)
   Genes: ispF [PP_1618]

6. 2C-methyl-D-erythritol 2,4 cyclodiphosphate dehydratase (MECDPDH)
   2-C-methyl-D-erythritol 2,4-cyclodiphosphate + H+ → 1-hydroxy-2-methyl-2-(E)-butenyl 4-diphosphate + H2O  (cytosol)
   Genes: ispG [PP_0853]

7. 1-hydroxy-2-methyl-2-(E)-butenyl 4-diphosphate reductase (ipdp) (IPDPS), EC 1.17.1.2
   1-hydroxy-2-methyl-2-(E)-butenyl 4-diphosphate + H+ + Nicotinamide adenine dinucleotide - reduced → H2O + Isopentenyl diphosphate + Nicotinamide adenine dinucleotide  (cytosol)
   Genes: ispH [PP_0606]

8. Dimethylallyltranstransferase (DMATT), EC 2.5.1.1
   Dimethylallyl diphosphate + Isopentenyl diphosphate → Geranyl diphosphate + Diphosphate  (cytosol)
   Genes: ispA [PP_0528]

9. Geranyltranstransferase (GRTT), EC 2.5.1.10
   Geranyl diphosphate + Isopentenyl diphosphate → Farnesyl diphosphate + Diphosphate  (cytosol)
   Genes: ispA [PP_0528]

10. Isopentenyl-diphosphate D-isomerase (IPDDI), EC 5.3.3.2
   Isopentenyl diphosphate ⇌ Dimethylallyl diphosphate  (cytosol)
   Genes: PP_0565